Organism: Staphylococcus capitis SK14
Source: RegPrecise 3
Regulator type: Transcription factor
Regulation mode: repressor (activator)
Size: 2 genes in 1 operons
Method: comparative genomics reconstruction; positions are relative to the first gene's start codon

Regulated operons:
Operon desA-yisU
  Site: TGGTTGG-(16)-TGGTAGT at -78 (score 7.7)
  desA (STACA0001_1859): putative fatty acid desaturase
  yisU (STACA0001_1860): Hypothetical efflux transporter, LysE family

Regulon: YdfD/YisV regulon
Biological process: Metabolite transport
Regulator family: GntR/MocR
Regulator locus tag: STACA0001_1858
Regulog: YdfD/YisV - Staphylococcaceae
